USP8 (ubiquitin specific peptidase 8)
Signalling relations curated in SPIKE. Organism: Homo sapiens.

- Interacts with: CHMP3 [PMID 19302785]; LINC00470 (Y2H) [PMID 17711858]; GAS7 (IP) [PMID 16713569]; CHMP4B [PMID 19302785]; CHMP4C [PMID 17711858, 19302785]; NBR1 [PMID 19427866]; CHMP5 [PMID 19302785]; CHMP2B [PMID 19302785]; YWHAB (Y2H) [PMID 15324660, 17145710, 17353931]; YWHAZ (Y2H) [PMID 15161933, 17145710, 17353931]; YWHAG (Y2H) [PMID 15324660, 17145710]; CHMP6 [PMID 19302785]; CHMP1B [PMID 19302785]; CHMP2A [PMID 19302785]; STAM2 (IP) [PMID 16713569]; YWHAQ (Y2H) [PMID 15324660, 17145710, 17353931]; CHMP1A [PMID 17711858, 19302785]; SFN [PMID 15778465]